Psmb4 (MGI:MGI:1098257)
GO-CAM causal activity model. Organism: Mus musculus.

Other statements:
- Psmb4 (part of proteasome core complex) [direct assay: PMID 20498273]